L-cysteine biosynthesis in Saccharomyces cerevisiae (strain ATCC 204508 / S288c) (Baker's yeast)

Class: Amino-acid biosynthesis

Sub-pathway: L-cysteine from L-homocysteine and L-serine
Step 1 of 2: Cystathionine beta-synthase, gene CYS4 (YGR155W), UniProt P32582, EC 4.2.1.22
  L-homocysteine + L-serine = L,L-cystathionine + H2O [RHEA:10112]
  Cofactors: pyridoxal 5'-phosphate
Step 2 of 2: Cystathionine gamma-lyase, gene CYS3 (YAL012W), UniProt P31373, EC 4.4.1.1
  L,L-cystathionine + H2O => 2-oxobutanoate + L-cysteine + NH4(+) [RHEA:14005] PMID:1577698, PMID:8335636, PMID:8511969
  Cofactors: pyridoxal 5'-phosphate
  Location: Cytoplasm
  Function: Catalyzes the production of cysteine from cystathionine in the reverse transsulfuration pathway for the biosynthesis of sulfur-containing amino acids cysteine and methionine. In this pathway, homocysteine sulfur is converted to cysteine sulfur (Probable). Also has cystathionine beta-lyase and cystathionine gamma-synthase activities in vitro. Cystathionine beta-lyase may be physiological, while cystathionine gamma-synthase activity is not, as the required substrate O-succinyl-L-homoserine(OSH) does not occur naturally in S.cerevisiae (PubMed:8335636).
  Evidence for the pathway: curator inference (PMID:1577698)
